A microbial biotransformation rule
Aerobic Likelihood: Likely
EAWAG-BBD Reaction(s):
- 5-Methyl-3-oxo-4-hexenoyl-CoA (CC(C)=CC(=O)CC(=O)SCCNC(=O)CCNC(=O)[C@H](O)C(C)(C)COP(O)(=O)OP(O)(=O)OC[C@H]1O[C@H]([C@H](O)[C@@H]1OP(O)(O)=O)n1cnc2c(N)ncnc12) + CoASH => 3-Methylcrotonyl-CoA (CC(C)=CC(=O)SCCNC(=O)CCNC(=O)C(O)C(C)(C)COP(O)(=O)OP(O)(=O)OCC1OC(C(O)C1OP(O)(O)=O)n1cnc2c(N)ncnc12) + Acetyl-CoA; catalysed by acetoacetyl-CoA thiolase (EC 2.3.1.9); reference: Aguilar JA, Zavala AN, Diaz-Perez C, Cervantes C, Diaz-Perez AL, Campos-Garcia J. Appl Environ Microbiol (2006) 72(3): 2070-9.
- 7-Methyl-3-oxo-6-octenoyl-CoA (CC(C)=CCCC(=O)CC(=O)SCCNC(=O)CCNC(=O)C(O)C(C)(C)COP(O)(=O)OP(O)(=O)OCC1OC(C(O)C1OP(O)(O)=O)n1cnc2c(N)ncnc12) + CoASH => 5-Methylhex-4-enoyl-CoA (CC(C)=CCCC(=O)SCCNC(=O)CCNC(=O)C(O)C(C)(C)COP(O)(=O)OP(O)(=O)OCC1OC(C(O)C1OP(O)(O)=O)n1cnc2c(N)ncnc12) + Acetyl-CoA; catalysed by acetoacetyl-CoA thiolase (EC 2.3.1.9); reference: Aguilar JA, Zavala AN, Diaz-Perez C, Cervantes C, Diaz-Perez AL, Campos-Garcia J. Appl Environ Microbiol (2006) 72(3): 2070-9.
- 2-Methyl-3-oxohexanoyl-CoA (CCCC(=O)C(C)C(=O)SCCNC(=O)CCNC(=O)[C@H](O)C(C)(C)COP(O)(=O)OP(O)(=O)OC[C@H]1O[C@H]([C@H](O)[C@@H]1OP(O)(O)=O)n1cnc2c(N)ncnc12) + [~SCoA] => Butyryl-CoA (CCCC(=O)SCCNC(=O)CCNC(=O)C(O)C(C)(C)COP(O)(=O)OP(O)(=O)OCC1OC(C(O)C1OP(O)(O)=O)n1cnc2c(N)ncnc12) + Propanoyl-CoA (CCC(=O)SCCNC(=O)CCNC(=O)C(O)C(C)(C)COP(O)(=O)OP(O)(=O)OCC1OC(C(O)C1OP(O)(O)=O)n1cnc2c(N)ncnc12); catalysed by butyryl-CoA 2-C-propionyltransferase (EC 2.3.1.-); reference: Wilkes H, Rabus R, Fischer T, Armstroff A, Behrends A, Widdel F. Arch Microbiol (2002) 177(3): 235-43.
- 2,4,4-Trimethyl-3-oxopentanoyl-CoA (CC(C(=O)SCCNC(=O)CCNC(=O)[C@H](O)C(C)(C)COP(O)(=O)OP(O)(=O)OC[C@H]1O[C@H]([C@H](O)[C@@H]1OP(O)(O)=O)n1cnc2c(N)ncnc12)C(=O)C(C)(C)C) + CoA => Propanoyl-CoA (CCC(=O)SCCNC(=O)CCNC(=O)C(O)C(C)(C)COP(O)(=O)OP(O)(=O)OCC1OC(C(O)C1OP(O)(O)=O)n1cnc2c(N)ncnc12) + Pivalyl-CoA (CC(C)(C)C(=O)SCCNC(=O)CCNC(=O)C(O)C(C)(C)COP(O)(=O)OP(O)(=O)OCC1OC(C(O)C1OP(O)(O)=O)n1cnc2c(N)ncnc12); catalysed by 2,4,4-trimethyl-3-oxopentanoyl-CoA 2-C-propanoyl transferase (EC 2.3.1.-); reference: Solano-Serena F, Marchal R, Heiss S, Vandecasteele JP. J Appl Microbiol (2004) 97(3): 629-39.
Comments:
Rule will produce cis products in rings with double bonds. This rule is part of the beta oxidation super rule.

Rule bt0338: 1-Methyl-2-oxo CoA derivative -> Acetyl CoA derivative.